C7
Type: peptide

Targets:
- GAL1 receptor [Galr1] (antagonist; pIC50 8.3; rat; PMID 9168941, 9108306)
- GAL1 receptor [Galr1] (antagonist; pKi 8.7-9.0; mouse; PMID 9271210, 9832122)
- GAL1 receptor [Galr1] (antagonist; pKi 7.8-9.6; rat; PMID 9305929, 9722565, 8750821)
- GAL1 receptor [GALR1] (antagonist; pIC50 8.2-9.0; human; PMID 9168941, 9685625)
- GAL1 receptor [GALR1] (antagonist; pKi 9.2-10.1; human; PMID 9808667, 9880084)
- GAL2 receptor [GALR2] (antagonist; pKi 8.7-9.2; human; PMID 9880084, 9480833)
- GAL2 receptor [Galr2] (antagonist; pIC50 7.6-8.4; rat; PMID 9427506, 9108306)
- GAL2 receptor [Galr2] (antagonist; pKi 7.8; mouse; PMID 9832122)
- GAL2 receptor [Galr2] (antagonist; pEC50 8.5; rat; PMID 9305929)
- GAL2 receptor [Galr2] (antagonist; pKi 7.7-9.2; rat; PMID 9305929, 9722565, 9281594, 9832122)
- GAL2 receptor [GALR2] (antagonist; pIC50 8.1; human; PMID 9685625)
- GAL2 receptor [GALR2] (antagonist; pEC50 8.0; human; PMID 9880084)
- GAL3 receptor [GALR3] (antagonist; pKi 8.1; human; PMID 9722565, 9880084)
- GAL3 receptor [Galr3] (antagonist; pKi 8.3-9.1; rat; PMID 9722565, 9405385)